MNXR161085: Phospholipid: diacylglycerol acyltransferase (20:5(5Z,8Z,11Z,14Z,17Z)/20:5(5Z,8Z,11Z,14Z,17Z)/20:4(5Z,8Z,11Z,14Z))

Reaction: 1,2-Diacyl-sn-glycerol(20:5(5Z,8Z,11Z,14Z,17Z)/20:5(5Z,8Z,11Z,14Z,17Z)) + Phosphatidylcholine(16:0/20:4(5Z,8Z,11Z,14Z)) = 1-16:0-2-lysophosphatidylcholine + Triacylglycerol (20:5(5Z,8Z,11Z,14Z,17Z)/20:5(5Z,8Z,11Z,14Z,17Z)/20:4(5Z,8Z,11Z,14Z))
Not balanced or not checked.
Compounds:
- 1,2-Diacyl-sn-glycerol(20:5(5Z,8Z,11Z,14Z,17Z)/20:5(5Z,8Z,11Z,14Z,17Z)) (MNXM1091561; biggM:12dgr205n3)
- Phosphatidylcholine(16:0/20:4(5Z,8Z,11Z,14Z)) (MNXM1093728; biggM:pc160204n6)
- 1-16:0-2-lysophosphatidylcholine (MNXM1091649; biggM:1agpc160)
- Triacylglycerol (20:5(5Z,8Z,11Z,14Z,17Z)/20:5(5Z,8Z,11Z,14Z,17Z)/20:4(5Z,8Z,11Z,14Z)) (MNXM1094231; biggM:tag205n3205n3204n6)

The same reaction in each source database:
- BiGG PLDAGAT_EPA_EPA_ARA_PC_2_c (Phospholipid: diacylglycerol acyltransferase (20:5(5Z,8Z,11Z,14Z,17Z)/20:5(5Z,8Z,11Z,14Z,17Z)/20:4(5Z,8Z,11Z,14Z))): 1-16:0-2-lysophosphatidylcholine + Triacylglycerol (20:5(5Z,8Z,11Z,14Z,17Z)/20:5(5Z,8Z,11Z,14Z,17Z)/20:4(5Z,8Z,11Z,14Z)) = 1,2-Diacyl-sn-glycerol(20:5(5Z,8Z,11Z,14Z,17Z)/20:5(5Z,8Z,11Z,14Z,17Z)) + Phosphatidylcholine(16:0/20:4(5Z,8Z,11Z,14Z))
